MNXR135788: enoyl-[acyl-carrier-protein] reductase (NADPH) (n-C18:1)

Reaction: Trans-3-cis-11-vacceoyl-[acyl-carrier protein] (MNXM5958) + NADPH (MNXM738702) = NADP(+) (MNXM5) + Oleoyl-[acyl-carrier protein] (MNXM728703)
Not balanced or not checked.
EC numbers: 1.3.1.10 (enoyl-[acyl-carrier-protein] reductase (NADPH, Si-specific))

The same reaction in each source database:
- ModelSEED rxn08399 (enoyl-[acyl-carrier-protein] reductase (NADPH) (n-C18:1); EAR181y): NADPH + H+ + trans-3-cis-11-vacceoyl-[acyl-carrier protein] = NADP + Octadecenoyl-ACP
